Reaction: (S)-scoulerine (MNXM1302) + H(+) (MNXM1) + 2 O2 (MNXM735438) = dehydroscoulerine (MNXM17177) + 2 H2O2 (MNXM732620)
Mass and charge balanced.
Compounds:
- (S)-scoulerine (MNXM1302; chebi:17129), C19H21NO4, charge 0, SMILES COC1=CC2=C(C=C1O)[C@@H]1CC3=C(CN1CC2)C(O)=C(OC)C=C3
- H(+) (MNXM1; mnx:PROTON), H, charge 1, SMILES [H+]
- O2 (MNXM735438; chebi:15379), O2, charge 0, SMILES O=O
- dehydroscoulerine (MNXM17177; metacycM:CPD-11852), C19H18NO4, charge 1, SMILES COC1=CC=C2C=C3C4=CC(O)=C(OC)C=C4CC[N+]3=CC2=C1O
- H2O2 (MNXM732620; chebi:16240), H2O2, charge 0, SMILES [H]OO[H]

The same reaction in each source database:
- MetaCyc: (S)-scoulerine + 2 dioxygen + H+ => dehydroscoulerine + 2 hydrogen peroxide
- ModelSEED: 2 O2 + H+ + (S)-Scoulerine = 2 H2O2 + dehydroscoulerine

Names: reticuline oxidase
EC numbers: 1.21.3; 1.21.3.-
Source identifiers: MetaCyc RXN-10888, ModelSEED rxn43634
MetaNetX MNXR116570
